Curated chemical-gene interactions, Comparative Toxicogenomics Database (part 5 of 6)
Organism: Ovis aries

- [[Biotin co-treated with Pantothenic Acid co-treated with INS protein co-treated with Dexamethasone co-treated with 1-Methyl-3-isobutylxanthine co-treated with the compound] results in increased susceptibility to bisphenol A] which results in decreased expression of RAPH1 mRNA (PMID 35504463)
- [[Biotin co-treated with Pantothenic Acid co-treated with INS protein co-treated with Dexamethasone co-treated with 1-Methyl-3-isobutylxanthine co-treated with the compound] results in increased susceptibility to bisphenol A] which results in decreased expression of RASGRF2 mRNA (PMID 35504463)
- [[Biotin co-treated with Pantothenic Acid co-treated with INS protein co-treated with Dexamethasone co-treated with 1-Methyl-3-isobutylxanthine co-treated with the compound] results in increased susceptibility to bisphenol A] which results in decreased expression of RBM33 mRNA (PMID 35504463)
- [[Biotin co-treated with Pantothenic Acid co-treated with INS protein co-treated with Dexamethasone co-treated with 1-Methyl-3-isobutylxanthine co-treated with the compound] results in increased susceptibility to bisphenol A] which results in decreased expression of RBM41 mRNA (PMID 35504463)
- [[Biotin co-treated with Pantothenic Acid co-treated with INS protein co-treated with Dexamethasone co-treated with 1-Methyl-3-isobutylxanthine co-treated with the compound] results in increased susceptibility to bisphenol A] which results in decreased expression of RBMS3 mRNA (PMID 35504463)
- [[Biotin co-treated with Pantothenic Acid co-treated with INS protein co-treated with Dexamethasone co-treated with 1-Methyl-3-isobutylxanthine co-treated with the compound] results in increased susceptibility to bisphenol A] which results in decreased expression of RC3H1 mRNA (PMID 35504463)
- [[Biotin co-treated with Pantothenic Acid co-treated with INS protein co-treated with Dexamethasone co-treated with 1-Methyl-3-isobutylxanthine co-treated with the compound] results in increased susceptibility to bisphenol A] which results in decreased expression of RCAN1 mRNA (PMID 35504463)
- [[Biotin co-treated with Pantothenic Acid co-treated with INS protein co-treated with Dexamethasone co-treated with 1-Methyl-3-isobutylxanthine co-treated with the compound] results in increased susceptibility to bisphenol A] which results in decreased expression of REL mRNA (PMID 35504463)
- [[Biotin co-treated with Pantothenic Acid co-treated with INS protein co-treated with Dexamethasone co-treated with 1-Methyl-3-isobutylxanthine co-treated with the compound] results in increased susceptibility to bisphenol A] which results in decreased expression of RETREG1 mRNA (PMID 35504463)
- [[Biotin co-treated with Pantothenic Acid co-treated with INS protein co-treated with Dexamethasone co-treated with 1-Methyl-3-isobutylxanthine co-treated with the compound] results in increased susceptibility to bisphenol A] which results in decreased expression of RFFL mRNA (PMID 35504463)
- [[Biotin co-treated with Pantothenic Acid co-treated with INS protein co-treated with Dexamethasone co-treated with 1-Methyl-3-isobutylxanthine co-treated with the compound] results in increased susceptibility to bisphenol A] which results in decreased expression of RFLNB mRNA (PMID 35504463)
- [[Biotin co-treated with Pantothenic Acid co-treated with INS protein co-treated with Dexamethasone co-treated with 1-Methyl-3-isobutylxanthine co-treated with the compound] results in increased susceptibility to bisphenol A] which results in decreased expression of RFX3 mRNA (PMID 35504463)
- [[Biotin co-treated with Pantothenic Acid co-treated with INS protein co-treated with Dexamethasone co-treated with 1-Methyl-3-isobutylxanthine co-treated with the compound] results in increased susceptibility to bisphenol A] which results in decreased expression of RHBDF2 mRNA (PMID 35504463)
- [[Biotin co-treated with Pantothenic Acid co-treated with INS protein co-treated with Dexamethasone co-treated with 1-Methyl-3-isobutylxanthine co-treated with the compound] results in increased susceptibility to bisphenol A] which results in decreased expression of RHOB mRNA (PMID 35504463)
- [[Biotin co-treated with Pantothenic Acid co-treated with INS protein co-treated with Dexamethasone co-treated with 1-Methyl-3-isobutylxanthine co-treated with the compound] results in increased susceptibility to bisphenol A] which results in decreased expression of RICTOR mRNA (PMID 35504463)
- [[Biotin co-treated with Pantothenic Acid co-treated with INS protein co-treated with Dexamethasone co-treated with 1-Methyl-3-isobutylxanthine co-treated with the compound] results in increased susceptibility to bisphenol A] which results in decreased expression of RIPOR2 mRNA (PMID 35504463)
- [[Biotin co-treated with Pantothenic Acid co-treated with INS protein co-treated with Dexamethasone co-treated with 1-Methyl-3-isobutylxanthine co-treated with the compound] results in increased susceptibility to bisphenol A] which results in decreased expression of RNF150 mRNA (PMID 35504463)
- [[Biotin co-treated with Pantothenic Acid co-treated with INS protein co-treated with Dexamethasone co-treated with 1-Methyl-3-isobutylxanthine co-treated with the compound] results in increased susceptibility to bisphenol A] which results in decreased expression of RPS6KA6 mRNA (PMID 35504463)
- [[Biotin co-treated with Pantothenic Acid co-treated with INS protein co-treated with Dexamethasone co-treated with 1-Methyl-3-isobutylxanthine co-treated with the compound] results in increased susceptibility to bisphenol A] which results in decreased expression of RSPH1 mRNA (PMID 35504463)
- [[Biotin co-treated with Pantothenic Acid co-treated with INS protein co-treated with Dexamethasone co-treated with 1-Methyl-3-isobutylxanthine co-treated with the compound] results in increased susceptibility to bisphenol A] which results in decreased expression of S100A1 mRNA (PMID 35504463)
- [[Biotin co-treated with Pantothenic Acid co-treated with INS protein co-treated with Dexamethasone co-treated with 1-Methyl-3-isobutylxanthine co-treated with the compound] results in increased susceptibility to bisphenol A] which results in decreased expression of S1PR3 mRNA (PMID 35504463)
- [[Biotin co-treated with Pantothenic Acid co-treated with INS protein co-treated with Dexamethasone co-treated with 1-Methyl-3-isobutylxanthine co-treated with the compound] results in increased susceptibility to bisphenol A] which results in decreased expression of SCN9A mRNA (PMID 35504463)
- [[Biotin co-treated with Pantothenic Acid co-treated with INS protein co-treated with Dexamethasone co-treated with 1-Methyl-3-isobutylxanthine co-treated with the compound] results in increased susceptibility to bisphenol A] which results in decreased expression of SCUBE3 mRNA (PMID 35504463)
- [[Biotin co-treated with Pantothenic Acid co-treated with INS protein co-treated with Dexamethasone co-treated with 1-Methyl-3-isobutylxanthine co-treated with the compound] results in increased susceptibility to bisphenol A] which results in decreased expression of SEL1L mRNA (PMID 35504463)
- [[Biotin co-treated with Pantothenic Acid co-treated with INS protein co-treated with Dexamethasone co-treated with 1-Methyl-3-isobutylxanthine co-treated with the compound] results in increased susceptibility to bisphenol A] which results in decreased expression of SEMA3A mRNA (PMID 35504463)
- [[Biotin co-treated with Pantothenic Acid co-treated with INS protein co-treated with Dexamethasone co-treated with 1-Methyl-3-isobutylxanthine co-treated with the compound] results in increased susceptibility to bisphenol A] which results in decreased expression of SEMA4D mRNA (PMID 35504463)
- [[Biotin co-treated with Pantothenic Acid co-treated with INS protein co-treated with Dexamethasone co-treated with 1-Methyl-3-isobutylxanthine co-treated with the compound] results in increased susceptibility to bisphenol A] which results in decreased expression of SEMA5A mRNA (PMID 35504463)
- [[Biotin co-treated with Pantothenic Acid co-treated with INS protein co-treated with Dexamethasone co-treated with 1-Methyl-3-isobutylxanthine co-treated with the compound] results in increased susceptibility to bisphenol A] which results in decreased expression of SEMA6A mRNA (PMID 35504463)
- [[Biotin co-treated with Pantothenic Acid co-treated with INS protein co-treated with Dexamethasone co-treated with 1-Methyl-3-isobutylxanthine co-treated with the compound] results in increased susceptibility to bisphenol A] which results in decreased expression of SEMA6D mRNA (PMID 35504463)
- [[Biotin co-treated with Pantothenic Acid co-treated with INS protein co-treated with Dexamethasone co-treated with 1-Methyl-3-isobutylxanthine co-treated with the compound] results in increased susceptibility to bisphenol A] which results in decreased expression of SERINC2 mRNA (PMID 35504463)
- [[Biotin co-treated with Pantothenic Acid co-treated with INS protein co-treated with Dexamethasone co-treated with 1-Methyl-3-isobutylxanthine co-treated with the compound] results in increased susceptibility to bisphenol A] which results in decreased expression of SERPINB1 mRNA (PMID 35504463)
- [[Biotin co-treated with Pantothenic Acid co-treated with INS protein co-treated with Dexamethasone co-treated with 1-Methyl-3-isobutylxanthine co-treated with the compound] results in increased susceptibility to bisphenol A] which results in decreased expression of SERPINF2 mRNA (PMID 35504463)
- [[Biotin co-treated with Pantothenic Acid co-treated with INS protein co-treated with Dexamethasone co-treated with 1-Methyl-3-isobutylxanthine co-treated with the compound] results in increased susceptibility to bisphenol A] which results in decreased expression of SESN3 mRNA (PMID 35504463)
- [[Biotin co-treated with Pantothenic Acid co-treated with INS protein co-treated with Dexamethasone co-treated with 1-Methyl-3-isobutylxanthine co-treated with the compound] results in increased susceptibility to bisphenol A] which results in decreased expression of SETBP1 mRNA (PMID 35504463)
- [[Biotin co-treated with Pantothenic Acid co-treated with INS protein co-treated with Dexamethasone co-treated with 1-Methyl-3-isobutylxanthine co-treated with the compound] results in increased susceptibility to bisphenol A] which results in decreased expression of SFMBT2 mRNA (PMID 35504463)
- [[Biotin co-treated with Pantothenic Acid co-treated with INS protein co-treated with Dexamethasone co-treated with 1-Methyl-3-isobutylxanthine co-treated with the compound] results in increased susceptibility to bisphenol A] which results in decreased expression of SGCD mRNA (PMID 35504463)
- [[Biotin co-treated with Pantothenic Acid co-treated with INS protein co-treated with Dexamethasone co-treated with 1-Methyl-3-isobutylxanthine co-treated with the compound] results in increased susceptibility to bisphenol A] which results in decreased expression of SHROOM4 mRNA (PMID 35504463)
- [[Biotin co-treated with Pantothenic Acid co-treated with INS protein co-treated with Dexamethasone co-treated with 1-Methyl-3-isobutylxanthine co-treated with the compound] results in increased susceptibility to bisphenol A] which results in decreased expression of SKIL mRNA (PMID 35504463)
- [[Biotin co-treated with Pantothenic Acid co-treated with INS protein co-treated with Dexamethasone co-treated with 1-Methyl-3-isobutylxanthine co-treated with the compound] results in increased susceptibility to bisphenol A] which results in decreased expression of SLC16A3 mRNA (PMID 35504463)
- [[Biotin co-treated with Pantothenic Acid co-treated with INS protein co-treated with Dexamethasone co-treated with 1-Methyl-3-isobutylxanthine co-treated with the compound] results in increased susceptibility to bisphenol A] which results in decreased expression of SLC17A9 mRNA (PMID 35504463)
- [[Biotin co-treated with Pantothenic Acid co-treated with INS protein co-treated with Dexamethasone co-treated with 1-Methyl-3-isobutylxanthine co-treated with the compound] results in increased susceptibility to bisphenol A] which results in decreased expression of SLC1A2 mRNA (PMID 35504463)
- [[Biotin co-treated with Pantothenic Acid co-treated with INS protein co-treated with Dexamethasone co-treated with 1-Methyl-3-isobutylxanthine co-treated with the compound] results in increased susceptibility to bisphenol A] which results in decreased expression of SLC29A1 mRNA (PMID 35504463)
- [[Biotin co-treated with Pantothenic Acid co-treated with INS protein co-treated with Dexamethasone co-treated with 1-Methyl-3-isobutylxanthine co-treated with the compound] results in increased susceptibility to bisphenol A] which results in decreased expression of SLC2A13 mRNA (PMID 35504463)
- [[Biotin co-treated with Pantothenic Acid co-treated with INS protein co-treated with Dexamethasone co-treated with 1-Methyl-3-isobutylxanthine co-treated with the compound] results in increased susceptibility to bisphenol A] which results in decreased expression of SLC2A1 mRNA (PMID 35504463)
- [[Biotin co-treated with Pantothenic Acid co-treated with INS protein co-treated with Dexamethasone co-treated with 1-Methyl-3-isobutylxanthine co-treated with the compound] results in increased susceptibility to bisphenol A] which results in decreased expression of SLC34A2 mRNA (PMID 35504463)
- [[Biotin co-treated with Pantothenic Acid co-treated with INS protein co-treated with Dexamethasone co-treated with 1-Methyl-3-isobutylxanthine co-treated with the compound] results in increased susceptibility to bisphenol A] which results in decreased expression of SLC38A1 mRNA (PMID 35504463)
- [[Biotin co-treated with Pantothenic Acid co-treated with INS protein co-treated with Dexamethasone co-treated with 1-Methyl-3-isobutylxanthine co-treated with the compound] results in increased susceptibility to bisphenol A] which results in decreased expression of SLC38A3 mRNA (PMID 35504463)
- [[Biotin co-treated with Pantothenic Acid co-treated with INS protein co-treated with Dexamethasone co-treated with 1-Methyl-3-isobutylxanthine co-treated with the compound] results in increased susceptibility to bisphenol A] which results in decreased expression of SLC38A5 mRNA (PMID 35504463)
- [[Biotin co-treated with Pantothenic Acid co-treated with INS protein co-treated with Dexamethasone co-treated with 1-Methyl-3-isobutylxanthine co-treated with the compound] results in increased susceptibility to bisphenol A] which results in decreased expression of SLC4A11 mRNA (PMID 35504463)
- [[Biotin co-treated with Pantothenic Acid co-treated with INS protein co-treated with Dexamethasone co-treated with 1-Methyl-3-isobutylxanthine co-treated with the compound] results in increased susceptibility to bisphenol A] which results in decreased expression of SLC4A7 mRNA (PMID 35504463)
- [[Biotin co-treated with Pantothenic Acid co-treated with INS protein co-treated with Dexamethasone co-treated with 1-Methyl-3-isobutylxanthine co-treated with the compound] results in increased susceptibility to bisphenol A] which results in decreased expression of SLC5A3 mRNA (PMID 35504463)
- [[Biotin co-treated with Pantothenic Acid co-treated with INS protein co-treated with Dexamethasone co-treated with 1-Methyl-3-isobutylxanthine co-treated with the compound] results in increased susceptibility to bisphenol A] which results in decreased expression of SLC6A6 mRNA (PMID 35504463)
- [[Biotin co-treated with Pantothenic Acid co-treated with INS protein co-treated with Dexamethasone co-treated with 1-Methyl-3-isobutylxanthine co-treated with the compound] results in increased susceptibility to bisphenol A] which results in decreased expression of SLC7A11 mRNA (PMID 35504463)
- [[Biotin co-treated with Pantothenic Acid co-treated with INS protein co-treated with Dexamethasone co-treated with 1-Methyl-3-isobutylxanthine co-treated with the compound] results in increased susceptibility to bisphenol A] which results in decreased expression of SLC7A2 mRNA (PMID 35504463)
- [[Biotin co-treated with Pantothenic Acid co-treated with INS protein co-treated with Dexamethasone co-treated with 1-Methyl-3-isobutylxanthine co-treated with the compound] results in increased susceptibility to bisphenol A] which results in decreased expression of SLC7A7 mRNA (PMID 35504463)
- [[Biotin co-treated with Pantothenic Acid co-treated with INS protein co-treated with Dexamethasone co-treated with 1-Methyl-3-isobutylxanthine co-treated with the compound] results in increased susceptibility to bisphenol A] which results in decreased expression of SLC9A7 mRNA (PMID 35504463)
- [[Biotin co-treated with Pantothenic Acid co-treated with INS protein co-treated with Dexamethasone co-treated with 1-Methyl-3-isobutylxanthine co-treated with the compound] results in increased susceptibility to bisphenol A] which results in decreased expression of SLCO1A2 mRNA (PMID 35504463)
- [[Biotin co-treated with Pantothenic Acid co-treated with INS protein co-treated with Dexamethasone co-treated with 1-Methyl-3-isobutylxanthine co-treated with the compound] results in increased susceptibility to bisphenol A] which results in decreased expression of SLIT2 mRNA (PMID 35504463)
- [[Biotin co-treated with Pantothenic Acid co-treated with INS protein co-treated with Dexamethasone co-treated with 1-Methyl-3-isobutylxanthine co-treated with the compound] results in increased susceptibility to bisphenol A] which results in decreased expression of SLITRK2 mRNA (PMID 35504463)
- [[Biotin co-treated with Pantothenic Acid co-treated with INS protein co-treated with Dexamethasone co-treated with 1-Methyl-3-isobutylxanthine co-treated with the compound] results in increased susceptibility to bisphenol A] which results in decreased expression of SMAD3 mRNA (PMID 35504463)
- [[Biotin co-treated with Pantothenic Acid co-treated with INS protein co-treated with Dexamethasone co-treated with 1-Methyl-3-isobutylxanthine co-treated with the compound] results in increased susceptibility to bisphenol A] which results in decreased expression of SMG1 mRNA (PMID 35504463)
- [[Biotin co-treated with Pantothenic Acid co-treated with INS protein co-treated with Dexamethasone co-treated with 1-Methyl-3-isobutylxanthine co-treated with the compound] results in increased susceptibility to bisphenol A] which results in decreased expression of SMURF1 mRNA (PMID 35504463)
- [[Biotin co-treated with Pantothenic Acid co-treated with INS protein co-treated with Dexamethasone co-treated with 1-Methyl-3-isobutylxanthine co-treated with the compound] results in increased susceptibility to bisphenol A] which results in decreased expression of SOCS3 mRNA (PMID 35504463)
- [[Biotin co-treated with Pantothenic Acid co-treated with INS protein co-treated with Dexamethasone co-treated with 1-Methyl-3-isobutylxanthine co-treated with the compound] results in increased susceptibility to bisphenol A] which results in decreased expression of SORCS2 mRNA (PMID 35504463)
- [[Biotin co-treated with Pantothenic Acid co-treated with INS protein co-treated with Dexamethasone co-treated with 1-Methyl-3-isobutylxanthine co-treated with the compound] results in increased susceptibility to bisphenol A] which results in decreased expression of SORT1 mRNA (PMID 35504463)
- [[Biotin co-treated with Pantothenic Acid co-treated with INS protein co-treated with Dexamethasone co-treated with 1-Methyl-3-isobutylxanthine co-treated with the compound] results in increased susceptibility to bisphenol A] which results in decreased expression of SPATA17 mRNA (PMID 35504463)
- [[Biotin co-treated with Pantothenic Acid co-treated with INS protein co-treated with Dexamethasone co-treated with 1-Methyl-3-isobutylxanthine co-treated with the compound] results in increased susceptibility to bisphenol A] which results in decreased expression of SPNS2 mRNA (PMID 35504463)
- [[Biotin co-treated with Pantothenic Acid co-treated with INS protein co-treated with Dexamethasone co-treated with 1-Methyl-3-isobutylxanthine co-treated with the compound] results in increased susceptibility to bisphenol A] which results in decreased expression of SPTBN2 mRNA (PMID 35504463)
- [[Biotin co-treated with Pantothenic Acid co-treated with INS protein co-treated with Dexamethasone co-treated with 1-Methyl-3-isobutylxanthine co-treated with the compound] results in increased susceptibility to bisphenol A] which results in decreased expression of SPTLC3 mRNA (PMID 35504463)
- [[Biotin co-treated with Pantothenic Acid co-treated with INS protein co-treated with Dexamethasone co-treated with 1-Methyl-3-isobutylxanthine co-treated with the compound] results in increased susceptibility to bisphenol A] which results in decreased expression of SRFBP1 mRNA (PMID 35504463)
- [[Biotin co-treated with Pantothenic Acid co-treated with INS protein co-treated with Dexamethasone co-treated with 1-Methyl-3-isobutylxanthine co-treated with the compound] results in increased susceptibility to bisphenol A] which results in decreased expression of STAR mRNA (PMID 35504463)
- [[Biotin co-treated with Pantothenic Acid co-treated with INS protein co-treated with Dexamethasone co-treated with 1-Methyl-3-isobutylxanthine co-treated with the compound] results in increased susceptibility to bisphenol A] which results in decreased expression of STOM mRNA (PMID 35504463)
- [[Biotin co-treated with Pantothenic Acid co-treated with INS protein co-treated with Dexamethasone co-treated with 1-Methyl-3-isobutylxanthine co-treated with the compound] results in increased susceptibility to bisphenol A] which results in decreased expression of STON2 mRNA (PMID 35504463)
- [[Biotin co-treated with Pantothenic Acid co-treated with INS protein co-treated with Dexamethasone co-treated with 1-Methyl-3-isobutylxanthine co-treated with the compound] results in increased susceptibility to bisphenol A] which results in decreased expression of SURF6 mRNA (PMID 35504463)
- [[Biotin co-treated with Pantothenic Acid co-treated with INS protein co-treated with Dexamethasone co-treated with 1-Methyl-3-isobutylxanthine co-treated with the compound] results in increased susceptibility to bisphenol A] which results in decreased expression of SUSD1 mRNA (PMID 35504463)
- [[Biotin co-treated with Pantothenic Acid co-treated with INS protein co-treated with Dexamethasone co-treated with 1-Methyl-3-isobutylxanthine co-treated with the compound] results in increased susceptibility to bisphenol A] which results in decreased expression of SUSD5 mRNA (PMID 35504463)
- [[Biotin co-treated with Pantothenic Acid co-treated with INS protein co-treated with Dexamethasone co-treated with 1-Methyl-3-isobutylxanthine co-treated with the compound] results in increased susceptibility to bisphenol A] which results in decreased expression of SYNJ2 mRNA (PMID 35504463)
- [[Biotin co-treated with Pantothenic Acid co-treated with INS protein co-treated with Dexamethasone co-treated with 1-Methyl-3-isobutylxanthine co-treated with the compound] results in increased susceptibility to bisphenol A] which results in decreased expression of SYNPO2 mRNA (PMID 35504463)
- [[Biotin co-treated with Pantothenic Acid co-treated with INS protein co-treated with Dexamethasone co-treated with 1-Methyl-3-isobutylxanthine co-treated with the compound] results in increased susceptibility to bisphenol A] which results in decreased expression of SYT1 mRNA (PMID 35504463)
- [[Biotin co-treated with Pantothenic Acid co-treated with INS protein co-treated with Dexamethasone co-treated with 1-Methyl-3-isobutylxanthine co-treated with the compound] results in increased susceptibility to bisphenol A] which results in decreased expression of TANC2 mRNA (PMID 35504463)
- [[Biotin co-treated with Pantothenic Acid co-treated with INS protein co-treated with Dexamethasone co-treated with 1-Methyl-3-isobutylxanthine co-treated with the compound] results in increased susceptibility to bisphenol A] which results in decreased expression of TAOK1 mRNA (PMID 35504463)
- [[Biotin co-treated with Pantothenic Acid co-treated with INS protein co-treated with Dexamethasone co-treated with 1-Methyl-3-isobutylxanthine co-treated with the compound] results in increased susceptibility to bisphenol A] which results in decreased expression of TCN2 mRNA (PMID 35504463)
- [[Biotin co-treated with Pantothenic Acid co-treated with INS protein co-treated with Dexamethasone co-treated with 1-Methyl-3-isobutylxanthine co-treated with the compound] results in increased susceptibility to bisphenol A] which results in decreased expression of TEAD1 mRNA (PMID 35504463)
- [[Biotin co-treated with Pantothenic Acid co-treated with INS protein co-treated with Dexamethasone co-treated with 1-Methyl-3-isobutylxanthine co-treated with the compound] results in increased susceptibility to bisphenol A] which results in decreased expression of TENM3 mRNA (PMID 35504463)
- [[Biotin co-treated with Pantothenic Acid co-treated with INS protein co-treated with Dexamethasone co-treated with 1-Methyl-3-isobutylxanthine co-treated with the compound] results in increased susceptibility to bisphenol A] which results in decreased expression of TET3 mRNA (PMID 35504463)
- [[Biotin co-treated with Pantothenic Acid co-treated with INS protein co-treated with Dexamethasone co-treated with 1-Methyl-3-isobutylxanthine co-treated with the compound] results in increased susceptibility to bisphenol A] which results in decreased expression of TGFBI mRNA (PMID 35504463)
- [[Biotin co-treated with Pantothenic Acid co-treated with INS protein co-treated with Dexamethasone co-treated with 1-Methyl-3-isobutylxanthine co-treated with the compound] results in increased susceptibility to bisphenol A] which results in decreased expression of THSD7A mRNA (PMID 35504463)
- [[Biotin co-treated with Pantothenic Acid co-treated with INS protein co-treated with Dexamethasone co-treated with 1-Methyl-3-isobutylxanthine co-treated with the compound] results in increased susceptibility to bisphenol A] which results in decreased expression of TIAM2 mRNA (PMID 35504463)
- [[Biotin co-treated with Pantothenic Acid co-treated with INS protein co-treated with Dexamethasone co-treated with 1-Methyl-3-isobutylxanthine co-treated with the compound] results in increased susceptibility to bisphenol A] which results in decreased expression of TIMP1 mRNA (PMID 35504463)

Compound: Rosiglitazone (MeSH D000077154)
